Published model iPP668: Fatty acid oxidation
Organism: an organism that the file does not name
3 reactions.
The model file names no subsystems; reactions are grouped by the subsystem or pathway that their identifiers have in BiGG, VMH, KEGG or MetaCyc, so a group may be only a fragment of its pathway.

1. FA120ACPH
   ddcaACP + h2o <=> ACP + ddca + h  (cytoplasm)

2. FA160ACPH
   h2o + palmACP <=> ACP + h + hdca  (cytoplasm)

3. FA161ACPH
   h2o + hdeACP <=> ACP + h + hdcea  (cytoplasm)